Modulators of the PERK-eIF2 A pathway
The unfolded protein response in multiple sclerosis. Sarrabeth Stone, et al. Front Neurosci. 2015;9:264. PMC4518158, Figure 2

Modulators of the PERK-eIF2 α pathway. (A) CCT020312 activates PERK, inducing activation of the PERK-eIF2α pathway independently of ER stress. (B) GSK2606414 and GSK2656157 both selectively suppress PERK-mediated eIF2α phosphorylation. (C) Salburinal selectively inhibits of the activity of phosphatase complexes that dephosphorylate p-eIF2α, including both GADD34/PP1 complex and CReP (constitutive repressor of eIF2a phosphorylation)/PP1 complex. Guanabenz selectively binds to GADD34 and inhibits the activity of GADD34/PP1 complex, attenuating eIF2α dephosphorylation.
